adenylylsulfate--ammonia adenylyltransferase
Rhea reaction RHEA:19197

Enzyme classification: EC 2.7.7.51, adenylylsulfate--ammonia adenylyltransferase
Equation: adenosine 5'-phosphosulfate + NH4(+) = adenosine 5'-phosphoramidate + sulfate + 2 H(+)
Left side:
- adenosine 5'-phosphosulfate [5'-adenylyl sulfate(2−)]: CHEBI:58243; formula C10H12N5O10PS, charge -2; SMILES Nc1ncnc2c1ncn2[C@@H]1O[C@H](COP(=O)([O-])OS(=O)(=O)[O-])[C@@H](O)[C@H]1O
- NH4(+) [ammonium]: CHEBI:28938; formula H4N, charge 1; SMILES [NH4+]
Right side:
- adenosine 5'-phosphoramidate [adenosine 5'-phosphoramidate(1−)]: CHEBI:57890; formula C10H14N6O6P, charge -1; SMILES Nc1ncnc2c1ncn2[C@@H]1O[C@H](COP(N)(=O)[O-])[C@@H](O)[C@H]1O
- sulfate: CHEBI:16189; formula O4S, charge -2; SMILES O=S(=O)([O-])[O-]
- 2 x H(+) [hydron]: CHEBI:15378; formula H, charge 1; SMILES [H+]
Reaction SMILES (left to right): NC1=NC=NC2=C1N=CN2[C@@H]1O[C@H](COP(=O)([O-])OS(=O)(=O)[O-])[C@@H](O)[C@H]1O.[H][N+]([H])([H])[H]>>NC1=NC=NC2=C1N=CN2[C@@H]1O[C@H](COP(N)(=O)[O-])[C@@H](O)[C@H]1O.O=S(=O)([O-])[O-].[H+].[H+]
Status: approved, chemically balanced.
Gene Ontology function: GO:0047352 adenylylsulfate-ammonia adenylyltransferase activity
Cross-references: MetaCyc 2.7.7.51-RXN; KEGG R01619

Enzymes curated in Swiss-Prot (5 proteins, 5 organisms):
- Arabidopsis thaliana (Mouse-ear cress): FHIT, Bifunctional bis(5'-adenosyl)-triphosphatase/adenylylsulfatase FHIT (F4KEV7; experimental; PMID:26181368)
- Homo sapiens (Human): FHIT, Bis(5'-adenosyl)-triphosphatase (P49789; experimental; PMID:26181368)
- Bos taurus (Bovine): FHIT, Bis(5'-adenosyl)-triphosphatase (Q1KZG4; by similarity)
- Mus musculus (Mouse): Fhit, Bis(5'-adenosyl)-triphosphatase (O89106; by similarity)
- Rattus norvegicus (Rat): Fhit, Bis(5'-adenosyl)-triphosphatase (Q9JIX3; by similarity)

Literature: PMID:6274307
